DTTP biosynthesis in Wigglesworthia glossinidia brevipalpis

Class: Pyrimidine metabolism

Member: Thymidylate synthase, gene thyA (WIGBR3200), UniProt Q8D2N4, EC 2.1.1.45
  dUMP + (6R)-5,10-methylene-5,6,7,8-tetrahydrofolate = 7,8-dihydrofolate + dTMP [RHEA:12104]
  Location: Cytoplasm
  Function: Catalyzes the reductive methylation of 2'-deoxyuridine-5'-monophosphate (dUMP) to 2'-deoxythymidine-5'-monophosphate (dTMP) while utilizing 5,10-methylenetetrahydrofolate (mTHF) as the methyl donor and reductant in the reaction, yielding dihydrofolate (DHF) as a by-product. This enzymatic reaction provides an intracellular de novo source of dTMP, an essential precursor for DNA biosynthesis.
  Evidence for the pathway: by sequence model
